Protein: NLGN4X (neuroligin 4 X-linked)
Species: Homo sapiens
Database: PhosphoSitePlus regulatory sites
Protein type: Membrane protein, integral
UniProt: Q8N0W4

Modified sites with a known effect (1):
- T707 phosphorylation: KDKRRHEtHRRPSPQ | process: cell growth, induced | note: induces synaptogenesis | PMID 25675530
